Organism: Fusarium vanettenii (strain ATCC MYA-4622 / CBS 123669 / FGSC 9596 / NRRL 45880 / 77-13-4) (Fusarium solani subsp. pisi)

Sub-pathway: L-ornithine and N-acetyl-L-glutamate from L-glutamate and N(2)-acetyl-L-ornithine (cyclic)
Step 1 of 1: Arginine biosynthesis bifunctional protein ArgJ, mitochondrial, gene NECHADRAFT_96275, UniProt C7YUB3, EC 2.3.1.35, 2.3.1.1
  N(2)-acetyl-L-ornithine + L-glutamate = N-acetyl-L-glutamate + L-ornithine [RHEA:15349]
  L-glutamate + acetyl-CoA = N-acetyl-L-glutamate + CoA + H(+) [RHEA:24292]
  Location: Mitochondrion matrix
  Evidence for the pathway: by sequence model

Sub-pathway: N(2)-acetyl-L-ornithine from L-glutamate
Step 1 of 4: Arginine biosynthesis bifunctional protein ArgJ, mitochondrial, gene NECHADRAFT_96275, UniProt C7YUB3, EC 2.3.1.35, 2.3.1.1
  N(2)-acetyl-L-ornithine + L-glutamate = N-acetyl-L-glutamate + L-ornithine [RHEA:15349]
  L-glutamate + acetyl-CoA = N-acetyl-L-glutamate + CoA + H(+) [RHEA:24292]
  Location: Mitochondrion matrix
  Function: Catalyzes two activities which are involved in the cyclic version of arginine biosynthesis: the synthesis of acetylglutamate from glutamate and acetyl-CoA, and of ornithine by transacetylation between acetylornithine and glutamate.
  Evidence for the pathway: by sequence model

Pathway: L-arginine biosynthesis (amino-acid biosynthesis) in Fusarium vanettenii (strain ATCC MYA-4622 / CBS 123669 / FGSC 9596 / NRRL 45880 / 77-13-4) (Fusarium solani subsp. pisi).
